Pyrimidine metabolism and Starch and sucrose metabolism in Kluyveromyces lactis NRRL Y-1140
Subsystem of OptFlux repository model iOD907, a genome-scale metabolic model of Kluyveromyces lactis NRRL Y-1140. It holds 1 reaction and 1 gene.

- C00029 UDP-glucose + C00001 H2O -> C00103_D-Glucose 1-phosphate_C6H13O9P + C00105 UMP in the cytoplasmic. R00287 C3 (UDP-glucose+H2O=>UMP+D-Glucose1-phosphate) (EC 3.6.1.45, 3.6.1.8, 3.6.1.9), encoded by NPP1_KLULA_KLLA0A11374g.